Socs7 (MGI:MGI:2651588)
Organism: Mus musculus
Type: Gene Ontology causal activity model

Annotated activities:
- Socs7 acts causally upstream of or within layer formation in cerebral cortex [mutant phenotype: PMID 24210661]
- Socs7 acts causally upstream of or within insulin receptor signaling pathway [mutant phenotype: PMID 16127460]
- Socs7 acts causally upstream of or within protein ubiquitination (input Dab1) [genetic interaction: PMID 24210661]
- Socs7 acts causally upstream of or within fat cell differentiation [mutant phenotype: PMID 16127460]
- Socs7 acts causally upstream of or within protein ubiquitination [direct assay: PMID 16127460]
- Socs7 acts causally upstream of or within radial glia guided migration of Purkinje cell [mutant phenotype: PMID 24210661]
- Socs7 acts causally upstream of or within cerebral cortex radially oriented cell migration [mutant phenotype: PMID 24210661]
- Socs7 has protein binding; input Dab1 [physical interaction: PMID 24210661]